Legg-Calve-Perthes Disease
KEGG disease H01526
Category: Musculoskeletal disease

Legg-Calve-Perthes disease (LCPD) is a particular type of femoral head necrosis occurring in children. It is more common among boys, and bilateral involvement occurs in 8-24% of cases. The disease is usually diagnosed among children under age 14 years, with a peak onset between 5 and 8 years of age. There is delayed skeletal maturation and impaired growth. In addition to congenital abnormalities, LCPD is associated with greater risk of cardiovascular diseases and diseases of the blood. Most cases are sporadic, but familial cases have been described. It has been reported that COL2A1 mutations are associated with this disease.

Genes:
  COL2A1 (collagen type II alpha 1 chain)

Pathways:
  Integrin signaling (hsa04518)
  Focal adhesion (hsa04510)
  ECM-receptor interaction (hsa04512)
  PI3K-Akt signaling pathway (hsa04151)

Networks:
  Integrin signaling (nt06548)

Parent group:
  Type II collagenopathies
  Avascular necrosis of femoral head

Classification:
  Human diseases in ICD-11 classification > 15 Diseases of the musculoskeletal system or connective tissue > Osteopathies or chondropathies > FB82  Chondropathies
  Pathway-based classification of diseases > Cellular processes > nt06548  Integrin signaling

Cross-references:
  ICD-11: FB82.1
  MeSH: D007873
  OMIM: 150600

References:
  Bansal T and Jaiswal R. Legg-Calve-Perthes disease: A must know entity for anaesthesiologists. Indian J Anaesth 60:68-9 (2016) doi:10.4103/0019-5049.174807
  Young ML et al. Evidence for using bisphosphonate to treat Legg-Calve-Perthes disease. Clin Orthop Relat Res 470:2462-75 (2012) doi:10.1007/s11999-011-2240-0
  Miyamoto Y et al. A recurrent mutation in type II collagen gene causes Legg-Calve-Perthes disease in a Japanese family. Hum Genet 121:625-9 (2007) doi:10.1007/s00439-007-0354-y
